Double strand break repair

Organism: Gallus gallus
Source: Reactome R-GGA-353371; GO: double-strand break repair (GO:0006302)

Cellular insults causing DNA damage can be of varied origins: endogenous production of oxygen free radicals, normal alkylation reactions, or exposure to exogenous radiation and chemicals. Double strand breaks (DSBs), one of the most dangerous types of DNA damage, are caused by ionizing radiation or certain chemicals such as bleomycin, and also occur normally during the processes of DNA replication, meiotic exchange, and V(D)J recombination. Two distinct mechanisms for DSB repair are the error-free homologous recombination repair (HRR) pathway and the error-prone non-homologous end joining (NHEJ) pathway. The choice of pathway may be determined by whether the DNA region has already replicated and the precise nature of the break. NHEJ functions at all stages of the cell cycle, but plays the predominant role in the G1 phase and in early S phase, when the lack of a duplicated sister chromosome prevents repair by HRR. In contrast, HRR functions primarily in repairing DSBs that occur either during the act of DNA replication, or DSBs that occur in late S or G2 phase in chromosomal regions that have already been replicated.

Parent pathway: DNA repair
Child pathways:
- Non-homologous end joining (NHEJ)
- Homologous recombination repair

Participating genes (sub-pathways included) (23): ATM, BRCA1, BRCA2, CABL, CDK1, CHEK1, CHEK2, LIG4, MCPH1, MRE11, NBN, PRKDC, RAD50, RAD51A, RCJMB04_37a17, RFC2, RPA1, SMC1, SMC3, Unknown, XRCC6, rad17, rad9